Pathway figure: Oh, the Mutations You’ll Acquire! A Systematic Overview of Cutaneous Squamous Cell Carcinoma
Paper: Oh, the Mutations You’ll Acquire! A Systematic Overview of Cutaneous Squamous Cell Carcinoma. Stephenie Droll, et al. Cell Physiol Biochem. ;55(Suppl 2):89-119. PMC8579759, F4
Text mining of the figure suggests these Homo sapiens genes: SMAD4, SMAD7, SMAD2, SMAD3

Caption: A simplified diagram of the TGFβ signaling pathway, with highlights of the recurrent pathogenic changes described in patients’ cSCC tumors.
